MNXR103924: RE3490

Reaction: (15S)-hydroxy-(5Z,8Z,11Z,13E,17Z)-eicosapentaenoate + H2O = (15S)-hydroperoxy-(5Z,8Z,11Z,13E)-eicosatetraenoate
Mass and charge balanced.

The same reaction in each source database:
- BiGG RE3490C (RE3490): H2O H2O + 15(S)-HEPE = 15-Hydroperoxyeicosatetraenoic acid
- VMH RE3490C: 15(S)-HPETE(1-) => Water + 15S-hydroxy-5Z,8Z,11Z,13E,17Z-eicosapentaenoic acid
